Enzyme: MAP3K4 (mitogen-activated protein kinase kinase kinase 4)
Species: Homo sapiens
Database: iPTMnet

Substrates (phosphorylation sites) (1):
- MAP3K4 (mitogen-activated protein kinase kinase kinase 4): T1494 (SIGNOR); PMID 17242196
